MSI1 (musashi homolog 1 (Drosophila))
Signalling relations curated in SPIKE. Organism: Homo sapiens.

Interacts with: PNMA1 (IP) [PMID 16169070, 16713569]; CSTF2 (IP) [PMID 16713569]